One subsystem of Model Exported from COBRA Toolbox (BioModels MODEL2408040004), a genome-scale metabolic model of an unnamed organism: 12 reactions and 9 genes.

1. NITROGEN8, EC 3.5.1.1
   H2O + L-Asparagine → L-Aspartate + Ammonia  (cytoplasm)
   Genes: COBRAProtein126

2. NITROGEN7, EC 4.3.1.1
   L-Aspartate → Ammonia + Fumarate  (cytoplasm)
   Genes: COBRAProtein125

3. GLU1, EC 2.6.1.1
   L-Aspartate + 2-Oxoglutarate ⇌ L-Glutamate + Oxaloacetate  (cytoplasm)
   Genes: COBRAProtein143

4. NITROGEN2, EC 6.3.1.2
   Adenosine 5'-triphosphate + L-Glutamate + Ammonia → Adenosine 5'-diphosphate + Orthophosphate + L-Glutamine + Hydron  (cytoplasm)
   Genes: COBRAProtein117

5. NITROGEN3, EC 1.4.1.4
   H2O + L-Glutamate + NADP+ ⇌ Ammonia + Hydron + NADPH + 2-Oxoglutarate  (cytoplasm)

6. NITROGEN4, EC 1.4.1.13
   L-Glutamine + Hydron + NADPH + 2-Oxoglutarate → 2 L-Glutamate + NADP+  (cytoplasm)

7. GLU3, EC 2.6.1.19
   2-Oxoglutarate + 4-Aminobutyrate ⇌ L-Glutamate + Succinate semialdehyde  (cytoplasm)
   Genes: COBRAProtein145

8. ASPALA3, EC 2.6.1.2
   L-Glutamate + Pyruvate → L-Alanine + 2-Oxoglutarate  (cytoplasm)
   Genes: COBRAProtein143

9. AMSU1, EC 2.6.1.16
   L-Glutamine + beta-D-Fructose 6-phosphate → L-Glutamate + D-Glucosamine 6-phosphate  (cytoplasm)
   Genes: COBRAProtein105

10. ASPALA1, EC 6.3.4.5
   Adenosine 5'-triphosphate + L-Aspartate + L-Citrulline → Pyrophosphate + Adenosine 5'-monophosphate + N-(L-Arginino)succinate  (cytoplasm)
   Genes: COBRAProtein146

11. ASPALA2, EC 4.3.2.1
   N-(L-Arginino)succinate → L-Arginine + Fumarate  (cytoplasm)
   Genes: COBRAProtein147

12. AMSU9, EC 1.4.3.16
   H2O + L-Aspartate + Oxygen → Ammonia + Hydrogen Peroxide + Oxaloacetate  (cytoplasm)
   Genes: COBRAProtein302

Genes: COBRAProtein105, COBRAProtein117, COBRAProtein125, COBRAProtein126, COBRAProtein143, COBRAProtein145, COBRAProtein146, COBRAProtein147, COBRAProtein302

Subsystem: Alanine, aspartate and glutamate metabolism